CASC3: innate immunity interactions
Curated in InnateDB. Organism: Homo sapiens.

BMI1 physically associates with CASC3 (physical association). coimmunoprecipitation, epithelial cell, prostate gland, PMID 24457600